L-threonine biosynthesis in Mycobacteroides abscessus (strain ATCC 19977 / DSM 44196 / CCUG 20993 / CIP 104536 / JCM 13569 / NCTC 13031 / TMC 1543 / L948) (Mycobacterium abscessus)

Class: Amino-acid biosynthesis

Sub-pathway: L-threonine from L-aspartate
Step 4 of 5: Homoserine kinase, gene thrB (MAB_1437), UniProt B1MLU6, EC 2.7.1.39
  L-homoserine + ATP = O-phospho-L-homoserine + ADP + H(+) [RHEA:13985]
  Location: Cytoplasm
  Function: Catalyzes the ATP-dependent phosphorylation of L-homoserine to L-homoserine phosphate.
  Evidence for the pathway: by sequence model
